Rgs3 (MGI:MGI:1354734)
Organism: Mus musculus
Type: Gene Ontology causal activity model

Annotated activities:
- Rgs3 has GTPase activator activity [author statement supported by traceable reference: PMID 11342430]
- Rgs3 acts causally upstream of or within G protein-coupled receptor signaling pathway [author statement supported by traceable reference: PMID 11342430]
Other statements:
- Rgs3 (located in cytoplasm) [author statement supported by traceable reference: PMID 11342430]
- Rgs3 (located in nucleus) [direct assay: PMID 11034339]
- Rgs3 (located in plasma membrane) [author statement supported by traceable reference: PMID 11342430]